Pathway figure: Embryologic and hormonal contributors to prostate cancer in transgender women
Paper: Embryologic and hormonal contributors to prostate cancer in transgender women. Simita Gaglani, et al. Am J Clin Exp Urol. 2022;10(2):63-72. PMC9077150, F3

Caption: Schematic diagram of the androgen pathway and the drugs common to prostate cancer treatment and feminizing hormone therapy. GnRH agonists work by using negative feedback to prevent the anterior pituitary from releasing LH, thereby preventing the testes from producing testosterone. R inhibitors prevent the transformation of testosterone to DHT, thereby, reducing the ability for the AR to bind to its preferred ligand. AR blockers directly inhibit the AR, preventing the DHT-AR complex from forming and translocating to the nucleus to activate proliferative transcription factors.
